EC 5.4.2.7, phosphopentomutase (SABIO-RK enzyme)
Other names: alpha-D-ribose 1,5-phosphomutase; phosphodeoxyribomutase; deoxyribose phosphomutase; deoxyribomutase; phosphoribomutase; alpha-D-glucose-1,6-bisphosphate:deoxy-D-ribose-1-phosphate phosphotransferase; D-ribose 1,5-phosphomutase
Class: Isomerases > Intramolecular transferases (mutases) > Phosphotransferases (phosphomutases)

Reactions measured:
- 2-Deoxy-D-ribose 1-phosphate <-> 2-Deoxy-D-ribose 5-phosphate
- D-Ribose 1-phosphate <-> D-Ribose 5-phosphate
- alpha-D-Ribose 1-phosphate <-> alpha-D-Ribose 5-phosphate
- Ribose 1-phosphate <-> Ribose 5-phosphate